Pathway figure: IL-17 signaling pathway in CD 138 + MM cells
Paper: Deep hematologic response to RD treatment in patients with multiple myeloma is associated with overexpression of IL-17R in CD138+ plasma cells. Piotr Kulig, et al. Sci Rep. 2024;14(NA). PMC11464892, F7
Automatic matches of the figure's words to Homo sapiens gene names (unchecked): CD4, FADD, APP, IL17RC, TH, USP25, TAB2, TAB3, TNF, S100A7, MMP3, MMP9, IL17RE

Caption: IL-17 signaling pathway in CD 138 + MM cells. Green—statistically significant increase in expression, red—statistically significant decrease in expression. IL-17 signaling pathway was obtained from The KEGG pathway database64–66
